vitamin D3 24-hydroxylase
Rhea reaction RHEA:24976

Enzyme classification: EC 1.14.15.16, vitamin D3 24-hydroxylase
Equation: (1S)-1,25-dihydroxy-24-oxocalciol + 2 reduced [adrenodoxin] + O2 + 2 H(+) = (1S)-1,23,25-trihydroxy-24-oxocalciol + 2 oxidized [adrenodoxin] + H2O
Left side:
- (1S)-1,25-dihydroxy-24-oxocalciol: CHEBI:47812; formula C27H42O4, charge 0; SMILES C=C1/C(=C\C=C2/CCC[C@]3(C)[C@@H]([C@H](C)CCC(=O)C(C)(C)O)CC[C@@H]23)C[C@@H](O)C[C@@H]1O
- O2 [dioxygen]: CHEBI:15379; formula O2, charge 0; SMILES O=O
- 2 x reduced [adrenodoxin]: GENERIC:9998; reactive part [2Fe-2S](1+) (CHEBI:33738)
- 2 x H(+) [hydron]: CHEBI:15378; formula H, charge 1; SMILES [H+]
Right side:
- (1S)-1,23,25-trihydroxy-24-oxocalciol: CHEBI:47813; formula C27H42O5, charge 0; SMILES C=C1/C(=C\C=C2/CCC[C@]3(C)[C@@H]([C@H](C)CC(O)C(=O)C(C)(C)O)CC[C@@H]23)C[C@@H](O)C[C@@H]1O
- H2O [water]: CHEBI:15377; formula H2O, charge 0; SMILES O
- 2 x oxidized [adrenodoxin]: GENERIC:9999; reactive part [2Fe-2S](2+) (CHEBI:33737)
Reaction SMILES (left to right): [H][C@@]12CC[C@]([H])([C@H](C)CCC(=O)C(C)(C)O)[C@@]1(C)CCC/C2=C\C=C1\C[C@@H](O)C[C@H](O)C1=C.S1[Fe]S[Fe+]1.S1[Fe]S[Fe+]1.O=O.[H+].[H+]>>[H][C@@]12CC[C@]([H])([C@H](C)CC(O)C(=O)C(C)(C)O)[C@@]1(C)CCC/C2=C\C=C1\C[C@@H](O)C[C@H](O)C1=C.S1[Fe+]S[Fe+]1.S1[Fe+]S[Fe+]1.[H]O[H]
Status: approved, chemically balanced.

Enzymes curated in Swiss-Prot (3 proteins, 3 organisms):
- Homo sapiens (Human): CYP24A1, 1,25-dihydroxyvitamin D(3) 24-hydroxylase, mitochondrial (Q07973; physiological direction left-to-right; experimental; PMID:16617161, PMID:21675912, PMID:24893882)
- Rattus norvegicus (Rat): Cyp24a1, 1,25-dihydroxyvitamin D(3) 24-hydroxylase, mitochondrial (Q09128; physiological direction left-to-right; experimental; PMID:10231362, PMID:16617161)
- Mus musculus (Mouse): Cyp24a1, 1,25-dihydroxyvitamin D(3) 24-hydroxylase, mitochondrial (Q64441; physiological direction left-to-right; by similarity)

Literature: PMID:10231362, PMID:15358094, PMID:16617161, PMID:24893882, PMID:15544953
